Caption: Illustration of the synthetic pathway for thiol ligand 1 and the subsequent preparation of ligand-modified gold nanoparticles 2. Abbreviations: BOP = (1 h-benzotriazol-1-yloxy)tris(dimethylamino)phosphonium hexafluorophosphate; DIEA = N,N-diisopropylethylamine; MPC-C8 = gold nanoparticles capped with a 1-sulfanyl octane monolayer. Reproduced with permission from [2] copyright 2004, John Wiley & sons publications
Paper: Cancer therapy with engineered nanozymes: from molecular design to tumour-responsive catalysis. Austine Ofondu Chinomso Iroegbu, et al. Nanomedicine (Lond). 2025 Jun 18;20(14). PMC12239811, F1
Pathway figure: Illustration of the synthetic pathway for thiol ligand 1 and the subsequent preparation of ligand-modified gold nanoparticles 2
